Terpenoid biosynthesis in Virgaria nigra (Botrytis nigra)

Class: Secondary metabolite biosynthesis

Member: Diterpene cyclase vniA, UniProt P9WEF0, EC 4.2.3.-
  2 (2E)-geranyl diphosphate + H2O => 4,16-didehydroxyvinigrol + 2 diphosphate [RHEA:85767] PMID:39489701
  Cofactors: Mg(2+)
  Evidence for the pathway: experimental (PMID:39489701)
Member: Cytochrome P450 monooxygenase vniB, UniProt P9WEF1, EC 1.-.-.-
  4,16-didehydroxyvinigrol + reduced [NADPH--hemoprotein reductase] + O2 => 16-dehydroxyvinigrol + oxidized [NADPH--hemoprotein reductase] + H2O + H(+) [RHEA:85771] PMID:39489701
  16-dehydroxyvinigrol + reduced [NADPH--hemoprotein reductase] + O2 => vinigrol + oxidized [NADPH--hemoprotein reductase] + H2O + H(+) [RHEA:85775] PMID:39489701
  Cofactors: heme
  Location: Membrane; Single-pass membrane protein
  Evidence for the pathway: experimental (PMID:39489701)
Member: Geranylgeranyl pyrophosphate synthase vniC, UniProt P9WEF2, EC 2.5.1.-, 2.5.1.1, 2.5.1.29, 2.5.1.10
  isopentenyl diphosphate + dimethylallyl diphosphate = (2E)-geranyl diphosphate + diphosphate [RHEA:22408]
  isopentenyl diphosphate + (2E)-geranyl diphosphate = (2E,6E)-farnesyl diphosphate + diphosphate [RHEA:19361]
  isopentenyl diphosphate + (2E,6E)-farnesyl diphosphate = (2E,6E,10E)-geranylgeranyl diphosphate + diphosphate [RHEA:17653]
  Cofactors: Mg(2+)
  Location: Cytoplasm
  Evidence for the pathway: experimental (PMID:39489701)
